TCF7L1 (transcription factor 7 like 1)
Homo sapiens, CollecTRI

Content: signed transcription factor to target gene interactions collected from curated and text-mined resources

Activated targets (1):
- ZIC5 (Zic family zinc finger 5): Pavlidis2021; PMID 24648413

Repressed targets (5):
- NANOG (Nanog homeobox): GEREDB, SIGNOR; PMID 16894029, 18591252
- MYCN (MYCN proto-oncogene, bHLH transcription factor): Pavlidis2021; PMID 24832538
- NR5A2 (nuclear receptor subfamily 5 group A member 2): Pavlidis2021; PMID 24648413
- NEUROG1 (neurogenin 1): Pavlidis2021; PMID 24832538
- IGFBP6 (insulin like growth factor binding protein 6): TFactS; PMID 14737101
